Pathway figure: Circular RNA circPOLR2A promotes clear cell renal cell carcinoma progression by facilitating the UBE3C-induced ubiquitination of PEBP1 and, thereby, activating the ERK signaling pathway
Paper: Circular RNA circPOLR2A promotes clear cell renal cell carcinoma progression by facilitating the UBE3C-induced ubiquitination of PEBP1 and, thereby, activating the ERK signaling pathway. Zhipeng Xu, et al. Mol Cancer. 2022;21:146. PMC9284792, F11
Automatic matches of the figure's words to Homo sapiens gene names (unchecked): POLR2A, YTHDF2, ACD, PEBP1, UBE3C, RAF1
Automatic matches of the figure's words to Mus musculus gene names (unchecked): Polr2a, Ythdf2, Acd, Pebp1, Ube3c, 1T, Raf1

Caption: Proposed model for the potential function of circPOLR2A in cRCC progression. In the nucleus, circPOLR2A was derived from exons 9 and 10 of the POLR2A gene by backsplicing. After export to the cytoplasm, circPOLR2A interacted with UBE3C and PEBP1 proteins, and formed a circPOLR2A/UBE3C/PEBP1 protein-RNA ternary complex, which facilitated the ubiquitination and degradation of PEBP1 and further activated ERK signaling in cRCC progression. Furthermore, circPOLR2A could be modified by m6A, and the m6A reader YTHDF2 inhibited circPOLR2A expression in cRCC
